CYP3A4-CYP3A5 complex
Homo sapiens, CORUM

Functions: endoplasmic reticulum membrane; xenobiotic catabolic process
Cell line: microsomes
Purification: bioluminescence resonance energy transfer
Reference: PMID 25533469

Subunits (2):
- CYP3A4 (cytochrome P450 family 3 subfamily A member 4): Cytochrome P450 3A4
- CYP3A5 (cytochrome P450 family 3 subfamily A member 5): Cytochrome P450 3A5
